Intrinsic apoptotic pathway and interactions between pro- and anti-apoptotic B-cell lymphoma 2 (BCL-2) family members
Targeting Mitochondrial Apoptosis to Overcome Treatment Resistance in Cancer. Natalie Yan Li Ngoi, et al. Cancers (Basel). 2020 Mar;12(3):574. PMC7139457, F1

The intrinsic apoptotic pathway and interactions between pro- and anti-apoptotic B-cell lymphoma 2 (BCL-2) family members. Intrinsic pathway apoptotic stimuli such as viral infection, oxidative stress, calcium flux and DNA damage lead to changes in the balance of pro- and anti-apoptotic BCL-2 family members. The anti-apoptotic proteins act to prevent BAX/BAK activation. Activator BH3-only proteins (PUMA, tBID, BIM) inhibit all anti-apoptotic members, whereas sensitizer BH3-only proteins interact and engage selective anti-apoptotic members, allowing BAX/BAK oligomerization and indirect activation. Oligomerization of BAX/BAK in the mitochondrial membrane commits the cell to mitochondria outer membrane permeabilization (MOMP), and triggers a downstream caspase cascade which ends in apoptosis.

Possible Homo sapiens genes, matched automatically to the figure's text: BMF, BAD, HRK, BID, BIK, BAX
